MNXR180179: trans-Cinnamate:CoA ligase (AMP-forming)

Reaction: (E)-cinnamate + H(+) + CoA = (E)-cinnamoyl-CoA + H2O
Mass and charge balanced.
Compounds:
- (E)-cinnamate (MNXM1371727; chebi:15669), C9H7O2, charge -1, SMILES O=C([O-])/C=C/C1=CC=CC=C1
- H(+) (MNXM1; mnx:PROTON), H, charge 1, SMILES [H+]
- CoA (MNXM727276; chebi:57287), C21H32N7O16P3S, charge -4, SMILES CC(C)(COP(=O)([O-])OP(=O)([O-])OC[C@H]1O[C@@H](N2C=NC3=C2N=CN=C3N)[C@H](O)[C@@H]1OP(=O)([O-])[O-])[C@@H](O)C(=O)NCCC(=O)NCCS
- (E)-cinnamoyl-CoA (MNXM1372622; chebi:57252), C30H38N7O17P3S, charge -4, SMILES CC(C)(COP(=O)([O-])OP(=O)([O-])OC[C@H]1O[C@@H](N2C=NC3=C2N=CN=C3N)[C@H](O)[C@@H]1OP(=O)([O-])[O-])[C@@H](O)C(=O)NCCC(=O)NCCSC(=O)/C=C/C1=CC=CC=C1
- H2O (WATER; mnx:WATER), H2O, charge 0, SMILES [H]O[H]
EC numbers: 6.2.1.-

The same reaction in each source database:
- ModelSEED rxn32519 (trans-Cinnamate:CoA ligase (AMP-forming); rxn1096_x): CoA + H+ + (E)-Cinnamate = H2O + Cinnamoyl-CoA
- ModelSEED rxn32520 (trans-Cinnamate:CoA ligase (AMP-forming); rxn1096_c): CoA + H+ + (E)-Cinnamate = H2O + Cinnamoyl-CoA
